adavosertib
Mus musculus, Comparative Toxicogenomics Database, MeSH C549567

Interactions in context:
- TRP53 gene mutant form results in increased susceptibility to adavosertib (PMID 25125259)

Effects on cell and tissue processes:
- adavosertib results in increased positive regulation of cell death, in Epithelial Cells, Cell Line, Tumor (PMID 25125259)
- TRP53 gene mutant form promotes the reaction [adavosertib results in increased positive regulation of cell death], in Epithelial Cells, Cell Line, Tumor (PMID 25125259)
